References for The Basic Amino Acid Antiporter (ArcD) Family (TC 2.A.118)
============================================================

Gupta, R., J. Yang, Y. Dong, E. Swiatlo, J.R. Zhang, D.W. Metzger, and G. Bai. (2013). Deletion of arcD in Streptococcus pneumoniae D39 impairs its capsule and attenuates virulence. Infect. Immun. 81: 3903-3911.
Lolkema, J.S. and D.J. Slotboom. (2003). Classification of 29 families of secondary transport proteins into a single structural class using hydropathy profile analysis. J. Mol. Biol. 327: 901-909.
Prakash, S., G. Cooper, S. Singhi, and M.H. Saier, Jr. (2003). The ion transporter superfamily. Biochim. Biophys. Acta. 1618: 79-92.
Rabus, R., D.L. Jack, D.J. Kelly, and M.H. Saier, Jr. (1999). TRAP transporters: an ancient family of extracytoplasmic solute-receptor-dependent secondary active transporters. Microbiology 145(Pt12): 3431-3445.
Rimaux, T., A. Rivière, E.M. Hebert, F. Mozzi, S. Weckx, L. De Vuyst, and F. Leroy. (2013). A putative transport protein is involved in citrulline excretion and re-uptake during arginine deiminase pathway activity by Lactobacillus sakei. Res. Microbiol. 164: 216-225.
Wang, X., Y. Xie, P. Gao, S. Zhang, H. Tan, F. Yang, R. Lian, J. Tian, and G. Xu. (2014). A metabolomics-based method for studying the effect of yfcC gene in Escherichia coli on metabolism. Anal Biochem 451: 48-55.